Reaction: a (2E)-icos-2-enoyl-[acp domain within a fatty acid synthase] (MNXM1134441) + H2O (WATER) = a (3R)-3-hydroxyicosanoyl-[acp domain within a fatty acid synthase] (MNXM1134730)
Mass and charge balanced.

The same reaction in each source database:
- MetaCyc: a (3R)-3-hydroxyicosanoyl-[acp domain within a fatty acid synthase] => a (2E)-icos-2-enoyl-[acp domain within a fatty acid synthase] + H2O

Names: fatty-acyl-CoA synthase system
EC numbers: 2.3.1.86 (fatty-acyl-CoA synthase system)
Source identifiers: MetaCyc RXN-21721
MetaNetX MNXR193360
